MNXR95284: Blood group intracellular transport

Reaction: 3',8'-LD1 (MNXM8082) [side 1] = 3',8'-LD1 (MNXM8082) [side 2]
Mass and charge balanced. Transport between compartments.

The same reaction in each source database:
- BiGG ACNACNGAL14ACGLCGALGLUSIDEte (Blood group intracellular transport): 3',8'-LD1 [cytosol] = 3',8'-LD1 [extracellular]
- BiGG ACNACNGAL14ACGLCGALGLUSIDEtg (Blood group intracellular transport): 3',8'-LD1 [cytosol] = 3',8'-LD1 [Golgi]
- BiGG EX_acnacngal14acglcgalgluside_hs_e (3',8'-LD1 exchange): 3',8'-LD1 [model boundary] = 3',8'-LD1 [extracellular]
